Organism: Saccharomyces cerevisiae S288C

Components:
1. MEI5 (Meiosis protein 5, UniProt P32489)
2. SAE3 (Pachytene arrest protein SAE3, UniProt P89114)

Evidence: physical interaction evidence used in manual assertion (ECO:0000353); intact:EBI-16412524
References: PMID 31790385, PMID 27329041

Complex: MEI5-SAE3 recombination assembly factor complex
Complex Portal accession: CPX-1288
Also called: SWI5-SFR1 recombination accessory factor complex; MEI5-SAE3 DMC1 recombinase assembly factor complex

Regulates homologous recombination repair by binding to, and stimulating, the homologous DNA 3-stranded exchange activity of meiosis-specific DMC1 (P25453). Enhances DMC1 loading onto RPA-coated single-stranded DNA, at a RAD51 foci and that it enhances DMC1-mediated D-loop formation. The coordinated actions of RAD51 and DMC1 are considered to play a critical role in homology searches and strand exchange during recombination.

Gene Ontology: reciprocal meiotic recombination (GO:0007131); nuclear chromosome (GO:0000228); Swi5-Sfr1 complex (GO:0032798); meiotic DNA recombinase assembly (GO:0000707)